superpathway of pterocarpan biosynthesis (via formononetin) (MetaCyc pathway; reactions matched in BKMS-react)

1. S-adenosyl-L-methionine + (+)-6a-hydroxymaackiain = S-adenosyl-L-homocysteine + (+)-pisatin
   enzyme: (+)-6a-hydroxymaackiain 3-O-methyltransferase (EC 2.1.1.270)
   note: natural substrates
   ids: KEGG R07750; MetaCyc RXN-4002; SABIO-RK 14605; BRENDA BR49300
2. (3R,4R)-3-(6-hydroxy-1,3-benzodioxol-5-yl)-3,4-dihydro-2H-chromene-4,7-diol = 7,2'-dihydroxy-4,5'-methylenedioxyisoflav-3-ene + H2O
   enzyme:  (EC 4.2.1)
   note: natural substrates
   ids: MetaCyc RXN-16376
3. (3R,4R)-7,2,4,2'-tetrahydroxy-4,5'-methylenedioxyisoflav-3-ene = (+)-6a-hydroxymaackiain + H2O
   enzyme:  (EC 4.2.1)
   note: natural substrates
   ids: MetaCyc RXN-16377
4. (-)-maackiain = (+)-maackiain
   enzyme: no enzyme assigned
   note: natural substrates
   ids: MetaCyc RXN-2054
5. (+)-maackiain + reduced [NADPH-hemoprotein reductase] + dioxygen = (+)-6a-hydroxymaackiain + oxidized [NADPH-hemoprotein reductase] + H2O
   enzyme:  (EC 1.14.14)
   note: natural substrates, generic, protein
   ids: MetaCyc RXN-4561
Gene names in square brackets are Swiss-Prot proteins with that EC number.